Organism: Bos taurus
Type: enzyme
General function: Involved in binding

Associated metabolites
Ornithine; D-Ornithine

Protein: Solute carrier family 25 (Mitochondrial carrier (gene SLC25A15, UniProt Q2KHW4, BMDBP02582)